Reactions with no subsystem in Geobacillus icigianus (part 2 of 4)
Subsystem of Kulyashov2020 - Genome-Scale Metabolic Model for Geobacillus icigianus (BioModels BIOMD0000001091), a genome-scale metabolic model of Geobacillus icigianus. It holds 509 reactions and 529 genes.

- fa1coa + 1-isotetradecanoyl-sn-glycerol 3-phosphate => CoA + 1,2-diisotetradecanoyl-sn-glycerol 3-phosphate + H+ in the cytosol. isotetradecanoyl-1-acylglycerol-3-phosphate O-acyltransferase (EC 2.3.1.51), encoded by EP10_12215.
- 1,2-diisotetradecanoyl-sn-glycerol 3-phosphate + CTP <=> CDP-1,2-diisotetradecanoylglycerol + H+ + PPi in the cytosol. isotetradecanoyl-phosphatidate cytidylyltransferase (EC 2.7.7.41), encoded by KFX31150.1 and EP10_17135.
- CDP-1,2-diisotetradecanoylglycerol + L-Serine => CMP + Diisotetradecanoylphosphatidylserine + 2 H+ in the cytosol. isotetradecanoyl-CDPdiacylglycerol-serine O-phosphatidyltransferase (EC 2.7.8.8), encoded by EP10_06680.
- Diisotetradecanoylphosphatidylserine + 2 H+ <=> CO2 + Diisotetradecanoylphosphatidylethanolamine in the cytosol. isotetradecanoyl-phosphatidylserine decarboxylase (EC 4.1.1.65), encoded by KFX34403.1 and EP10_06675.
- CDP-1,2-diisotetradecanoylglycerol + Glycerol-3-phosphate <=> CMP + Diisotetradecanoylphosphatidylglycerophosphate in the cytosol. isotetradecanoyl-CDPdiacylglycerol:sn-glycerol-3-phosphate 3-phosphatidyltransferase (EC 2.7.8.5), encoded by EP10_17355 and KFX31191.1.
- ATP + 1,2-Diisotetradecanoyl-sn-glycerol <=> ADP + 1,2-diisotetradecanoyl-sn-glycerol 3-phosphate in the cytosol. isotetradecanoyl-Diacylglycerol kinase (EC 2.7.1.107), encoded by EP10_05435 and KFX34880.1.
- fa1coa + Glycerol-3-phosphate => CoA + 1-isotetradecanoyl-sn-glycerol 3-phosphate in the cytosol. isotetradecanoyl-glycerol-3-phosphate O-acyltransferase (EC 2.3.1.15), encoded by KFX32880.1 or (EP10_16800 and EP10_11305).
- fa4coa + Glycerol-3-phosphate => CoA + 1-anteisopentadecanoyl-sn-glycerol 3-phosphate in the cytosol. anteisopentadecanoyl-glycerol-3-phosphate O-acyltransferase (EC 2.3.1.15), encoded by KFX32880.1 or (EP10_16800 and EP10_11305).
- fa4coa + 1-anteisopentadecanoyl-sn-glycerol 3-phosphate => CoA + 1,2-dianteisopentadecanoyl-sn-glycerol 3-phosphate + H+ in the cytosol. anteisopentadecanoyl-1-acylglycerol-3-phosphate O-acyltransferase (EC 2.3.1.51), encoded by EP10_12215.
- 1,2-dianteisopentadecanoyl-sn-glycerol 3-phosphate + CTP <=> CDP-1,2-dianteisopentadecanoylglycerol + H+ + PPi in the cytosol. anteisopentadecanoyl-phosphatidate cytidylyltransferase (EC 2.7.7.41), encoded by KFX31150.1 and EP10_17135.
- CDP-1,2-dianteisopentadecanoylglycerol + L-Serine => CMP + Dianteisopentadecanoylphosphatidylserine + 2 H+ in the cytosol. anteisopentadecanoyl-CDPdiacylglycerol-serine O-phosphatidyltransferase (EC 2.7.8.8), encoded by EP10_06680.
- Dianteisopentadecanoylphosphatidylserine + 2 H+ <=> CO2 + Dianteisopentadecanoylphosphatidylethanolamine in the cytosol. anteisopentadecanoyl-phosphatidylserine decarboxylase (EC 4.1.1.65), encoded by KFX34403.1 and EP10_06675.
- CDP-1,2-dianteisopentadecanoylglycerol + Glycerol-3-phosphate <=> CMP + Dianteisopentadecanoylphosphatidylglycerophosphate in the cytosol. anteisopentadecanoyl-CDPdiacylglycerol:sn-glycerol-3-phosphate 3-phosphatidyltransferase (EC 2.7.8.5), encoded by EP10_17355 and KFX31191.1.
- ATP + 1,2-Dianteisopentadecanoyl-sn-glycerol <=> ADP + 1,2-dianteisopentadecanoyl-sn-glycerol 3-phosphate in the cytosol. anteisopentadecanoyl-Diacylglycerol kinase (EC 2.7.1.107), encoded by KFX34880.1 and EP10_05435.
- fa12coa + 1-anteisoheptadecanoyl-sn-glycerol 3-phosphate => CoA + 1,2-dianteisoheptadecanoyl-sn-glycerol 3-phosphate + H+ in the cytosol. anteisoheptadecanoyl-1-acylglycerol-3-phosphate O-acyltransferase (EC 2.3.1.51), encoded by EP10_12215.
- ATP + 1,2-Dianteisoheptadecanoyl-sn-glycerol <=> ADP + 1,2-dianteisoheptadecanoyl-sn-glycerol 3-phosphate in the cytosol. anteisoheptadecanoyl-Diacylglycerol kinase (EC 2.7.1.107), encoded by EP10_05435 and KFX34880.1.
- 1,2-dianteisoheptadecanoyl-sn-glycerol 3-phosphate + CTP <=> CDP-1,2-dianteisoheptadecanoylglycerol + H+ + PPi in the cytosol. anteisoheptadecanoyl-phosphatidate cytidylyltransferase (EC 2.7.7.41), encoded by KFX31150.1 and EP10_17135.
- CDP-1,2-dianteisoheptadecanoylglycerol + L-Serine => CMP + Dianteisoheptadecanoylphosphatidylserine + 2 H+ in the cytosol. anteisoheptadecanoyl-CDPdiacylglycerol-serine O-phosphatidyltransferase (EC 2.7.8.8), encoded by EP10_06680.
- Dianteisoheptadecanoylphosphatidylserine + 2 H+ <=> CO2 + Dianteisoheptadecanoylphosphatidylethanolamine in the cytosol. anteisoheptadecanoyl-phosphatidylserine decarboxylase (EC 4.1.1.65), encoded by KFX34403.1 and EP10_06675.
- CDP-1,2-dianteisoheptadecanoylglycerol + Glycerol-3-phosphate <=> CMP + Dianteisoheptadecanoylphosphatidylglycerophosphate in the cytosol. anteisoheptadecanoyl-CDPdiacylglycerol:sn-glycerol-3-phosphate 3-phosphatidyltransferase (EC 2.7.8.5), encoded by EP10_17355 and KFX31191.1.
- Dianteisoheptadecanoylphosphatidylglycerophosphate + H2O => Dianteisoheptadecanoylphosphatidylglycerol + H+ + Phosphate in the cytosol. anteisoheptadecanoyl-Phosphatidylglycerophosphate phosphohydrolase (EC 3.1.3.27), no gene assigned.
- fa12coa + Glycerol-3-phosphate => CoA + 1-anteisoheptadecanoyl-sn-glycerol 3-phosphate in the cytosol. anteisoheptadecanoyl-glycerol-3-phosphate O-acyltransferase (EC 2.3.1.15), encoded by KFX32880.1 or (EP10_16800 and EP10_11305).
- 4-methyl-3-oxo-pentanoyl-ACP + H+ + NADPH <=> 4-methyl-3-hydroxy-pentanoyl-ACP + NADP in the cytosol. 4-methyl-3-oxo-pentanoyl-ACP:NADP+ oxidoreductase (EC 1.1.1.0), encoded by EP10_15705 and EP10_18140 and EP10_14110 and EP10_07365 and EP10_16810.
- 4-methyl-3-oxo-hexanoyl-ACP + H+ + NADPH <=> 4-methyl-3-hydroxy-hexanoyl-ACP + NADP in the cytosol. 4-methyl-3-oxo-hexanoyl-ACP:NADP+ oxidoreductase (EC 1.1.1.0), encoded by EP10_07365 and EP10_14110 and EP10_18140 and EP10_15705 and EP10_16810.
- 4-methyl-3-hydroxy-hexanoyl-ACP => 4-methyl-trans-hex-2-enoyl-ACP + H2O in the cytosol. 4-methyl-3-hydroxy-hexanoyl-ACP hydro-lyase (EC 4.2.1.0), no gene assigned.
- 4-methyl-trans-hex-2-enoyl-ACP + H+ + NADPH => 4-methyl-hexanoyl-ACP + NADP in the cytosol. 4-methyl-trans-hex-2-enoyl-ACP:NADP+ oxidoreductase (A-specific) (EC 1.3.1.0), encoded by EP10_05220.
- 4-methyl-hexanoyl-ACP + Malonyl-acyl-carrierprotein- => ACP + CO2 + 6-methyl-3-oxo-octanoyl-ACP in the cytosol. 4-methyl-hexanoyl-ACP:malonyl-[acyl-carrier-protein] C-acyltransferase (decarboxylating) (EC 2.3.1.0), encoded by EP10_03495 and EP10_03500.
- 6-methyl-3-oxo-octanoyl-ACP + H+ + NADPH <=> 6-methyl-3-hydroxy-octanoyl-ACP + NADP in the cytosol. 6-methyl-3-oxo-octanoyl-ACP:NADP+ oxidoreductase (EC 1.1.1.0), encoded by EP10_15705 and EP10_18140 and EP10_14110 and EP10_07365 and EP10_16810.
- 6-methyl-3-hydroxy-octanoyl-ACP => 6-methyl-trans-oct-2-enoyl-ACP + H2O in the cytosol. 6-methyl-3-hydroxy-octanoyl-ACP hydro-lyase (EC 4.2.1.0), no gene assigned.
- 6-methyl-trans-oct-2-enoyl-ACP + H+ + NADH => 6-methyl-octanoyl-ACP + NAD in the cytosol. 6-methyl-trans-oct-2-enoyl-ACP:NAD+ oxidoreductase (A-specific) (EC 1.3.1.0), encoded by EP10_04970.
- 6-methyl-octanoyl-ACP + Malonyl-acyl-carrierprotein- => ACP + CO2 + 8-methyl-3-oxo-decanoyl-ACP in the cytosol. 6-methyl-octanoyl-ACP:malonyl-[acyl-carrier-protein] C-acyltransferase (decarboxylating) (EC 2.3.1.0), encoded by EP10_03495 and EP10_03500.
- 8-methyl-3-oxo-decanoyl-ACP + H+ + NADPH <=> 8-methyl-3-hydroxy-decanoyl-ACP + NADP in the cytosol. 8-methyl-3-oxo-decanoyl-ACP:NADP+ oxidoreductase (EC 1.1.1.0), encoded by EP10_07365 and EP10_14110 and EP10_18140 and EP10_15705 and EP10_16810.
- 8-methyl-3-hydroxy-decanoyl-ACP => 8-methyl-trans-dec-2-enoyl-ACP + H2O in the cytosol. 8-methyl-3-hydroxy-decanoyl-ACP hydro-lyase (EC 4.2.1.0), no gene assigned.
- 8-methyl-trans-dec-2-enoyl-ACP + H+ + NADH => 8-methyl-decanoyl-ACP + NAD in the cytosol. 8-methyl-trans-dec-2-enoyl-ACP:NAD+ oxidoreductase (A-specific) (EC 1.3.1.0), encoded by EP10_04970.
- 8-methyl-decanoyl-ACP + Malonyl-acyl-carrierprotein- => ACP + CO2 + 10-methyl-3-oxo-dodecanoyl-ACP in the cytosol. 8-methyl-decanoyl-ACP:malonyl-[acyl-carrier-protein] C-acyltransferase (decarboxylating) (EC 2.3.1.0), encoded by EP10_03495 and EP10_03500.
- 10-methyl-3-oxo-dodecanoyl-ACP + H+ + NADPH <=> 10-methyl-3-hydroxy-dodecanoyl-ACP + NADP in the cytosol. 10-methyl-3-oxo-dodecanoyl-ACP:NADP+ oxidoreductase (EC 1.1.1.0), encoded by EP10_07365 and EP10_14110 and EP10_18140 and EP10_15705 and EP10_16810.
- 10-methyl-3-hydroxy-dodecanoyl-ACP => 10-methyl-trans-dodec-2-enoyl-ACP + H2O in the cytosol. 10-methyl-3-hydroxy-dodecanoyl-ACP hydro-lyase (EC 4.2.1.0), no gene assigned.
- 10-methyl-trans-dodec-2-enoyl-ACP + H+ + NADPH => 10-methyl-dodecanoyl-ACP + NADP in the cytosol. 10-methyl-trans-dodec-2-enoyl-ACP:NADP+ oxidoreductase (A-specific) (EC 1.3.1.0), encoded by EP10_05220.
- 10-methyl-dodecanoyl-ACP + Malonyl-acyl-carrierprotein- => ACP + CO2 + 12-methyl-3-oxo-tetra-decanoyl-ACP in the cytosol. 10-methyl-dodecanoyl-ACP:malonyl-[acyl-carrier-protein] C-acyltransferase (decarboxylating) (EC 2.3.1.0), encoded by EP10_03495 and EP10_03500.
- 12-methyl-3-oxo-tetra-decanoyl-ACP + H+ + NADPH <=> 12-methyl-3-hydroxy-tetra-decanoyl-ACP + NADP in the cytosol. 12-methyl-3-oxo-tetra-decanoyl-ACP:NADP+ oxidoreductase (EC 1.1.1.0), encoded by EP10_15705 and EP10_14110 and EP10_18140 and EP10_07365 and EP10_16810.
- 12-methyl-3-hydroxy-tetra-decanoyl-ACP => 12-methyl-trans-tetra-dec-2-enoyl-ACP + H2O in the cytosol. 12-methyl-3-hydroxy-tetra-decanoyl-ACP hydro-lyase (EC 4.2.1.0), no gene assigned.
- 12-methyl-trans-tetra-dec-2-enoyl-ACP + H+ + NADH => 12-methyl-tetra-decanoyl-ACP + NAD in the cytosol. 12-methyl-trans-tetra-dec-2-enoyl-ACP:NAD+ oxidoreductase (A-specific) (EC 1.3.1.0), encoded by EP10_04970.
- 12-methyl-tetra-decanoyl-ACP + Malonyl-acyl-carrierprotein- => ACP + CO2 + 14-methyl-3-oxo-hexa-decanoyl-ACP in the cytosol. 12-methyl-tetra-decanoyl-ACP:malonyl-[acyl-carrier-protein] C-acyltransferase (decarboxylating) (EC 2.3.1.0), encoded by EP10_03495 and EP10_03500.
- 14-methyl-3-oxo-hexa-decanoyl-ACP + H+ + NADPH <=> 14-methyl-3-hydroxy-hexa-decanoyl-ACP + NADP in the cytosol. 14-methyl-3-oxo-hexa-decanoyl-ACP:NADP+ oxidoreductase (EC 1.1.1.0), encoded by EP10_07365 and EP10_14110 and EP10_18140 and EP10_15705 and EP10_16810.
- 14-methyl-3-hydroxy-hexa-decanoyl-ACP => 14-methyl-trans-hexa-dec-2-enoyl-ACP + H2O in the cytosol. 14-methyl-3-hydroxy-hexa-decanoyl-ACP hydro-lyase (EC 4.2.1.0), no gene assigned.
- 14-methyl-trans-hexa-dec-2-enoyl-ACP + H+ + NADPH => 14-methyl-hexa-decanoyl-ACP + NADP in the cytosol. 14-methyl-trans-hexa-dec-2-enoyl-ACP:NADP+ oxidoreductase (A-specific) (EC 1.3.1.0), encoded by EP10_05220.
- 14-methyl-trans-hexa-dec-2-enoyl-ACP + H+ + NADH => 14-methyl-hexa-decanoyl-ACP + NAD in the cytosol. 14-methyl-trans-hexa-dec-2-enoyl-ACP:NAD+ oxidoreductase (A-specific) (EC 1.3.1.0), encoded by EP10_04970.
- 12-methyl-trans-tetra-dec-2-enoyl-ACP + H+ + NADPH => 12-methyl-tetra-decanoyl-ACP + NADP in the cytosol. 12-methyl-trans-tetra-dec-2-enoyl-ACP:NADP+ oxidoreductase (A-specific) (EC 1.3.1.0), encoded by EP10_05220.
- 10-methyl-trans-dodec-2-enoyl-ACP + H+ + NADH => 10-methyl-dodecanoyl-ACP + NAD in the cytosol. 10-methyl-trans-dodec-2-enoyl-ACP:NAD+ oxidoreductase (A-specific) (EC 1.3.1.0), encoded by EP10_04970.
- 8-methyl-trans-dec-2-enoyl-ACP + H+ + NADPH => 8-methyl-decanoyl-ACP + NADP in the cytosol. 8-methyl-trans-dec-2-enoyl-ACP:NADP+ oxidoreductase (A-specific) (EC 1.3.1.0), encoded by EP10_05220.
- 6-methyl-trans-oct-2-enoyl-ACP + H+ + NADPH => 6-methyl-octanoyl-ACP + NADP in the cytosol. 6-methyl-trans-oct-2-enoyl-ACP:NADP+ oxidoreductase (A-specific) (EC 1.3.1.0), encoded by EP10_05220.
- 4-methyl-trans-hex-2-enoyl-ACP + H+ + NADH => 4-methyl-hexanoyl-ACP + NAD in the cytosol. 4-methyl-trans-hex-2-enoyl-ACP:NAD+ oxidoreductase (A-specific) (EC 1.3.1.0), encoded by EP10_04970.
- fa3coa + Glycerol-3-phosphate => CoA + 1-isopentadecanoyl-sn-glycerol 3-phosphate in the cytosol. isopentadecanoyl-glycerol-3-phosphate O-acyltransferase (EC 2.3.1.15), encoded by KFX32880.1 or (EP10_16800 and EP10_11305).
- fa3coa + 1-isopentadecanoyl-sn-glycerol 3-phosphate => CoA + 1,2-diisopentadecanoyl-sn-glycerol 3-phosphate + H+ in the cytosol. isopentadecanoyl-1-acylglycerol-3-phosphate O-acyltransferase (EC 2.3.1.51), encoded by EP10_12215.
- ATP + 1,2-Diisopentadecanoyl-sn-glycerol <=> ADP + 1,2-diisopentadecanoyl-sn-glycerol 3-phosphate in the cytosol. isopentadecanoyl-Diacylglycerol kinase (EC 2.7.1.107), encoded by EP10_05435 and KFX34880.1.
- 1,2-diisopentadecanoyl-sn-glycerol 3-phosphate + CTP <=> CDP-1,2-diisopentadecanoylglycerol + H+ + PPi in the cytosol. isopentadecanoyl-phosphatidate cytidylyltransferase (EC 2.7.7.41), encoded by KFX31150.1 and EP10_17135.
- CDP-1,2-diisopentadecanoylglycerol + Glycerol-3-phosphate <=> CMP + Diisopentadecanoylphosphatidylglycerophosphate in the cytosol. isopentadecanoyl-CDPdiacylglycerol:sn-glycerol-3-phosphate 3-phosphatidyltransferase (EC 2.7.8.5), encoded by EP10_17355 and KFX31191.1.
- CDP-1,2-diisopentadecanoylglycerol + L-Serine => CMP + Diisopentadecanoylphosphatidylserine + 2 H+ in the cytosol. isopentadecanoyl-CDPdiacylglycerol-serine O-phosphatidyltransferase (EC 2.7.8.8), encoded by EP10_06680.
- Diisopentadecanoylphosphatidylserine + 2 H+ <=> CO2 + Diisopentadecanoylphosphatidylethanolamine in the cytosol. isopentadecanoyl-phosphatidylserine decarboxylase (EC 4.1.1.65), encoded by KFX34403.1 and EP10_06675.
- 1-octadecanoyl-sn-glycerol 3-phosphate + H+ + strcoa => CoA + 1,2-dioctadecanoyl-sn-glycerol 3-phosphate in the cytosol. stearoyl-1-acylglycerol-3-phosphate O-acyltransferase (EC 2.3.1.51), encoded by EP10_12215.
- CTP + 1,2-dioctadecanoyl-sn-glycerol 3-phosphate <=> CDP-1,2-dioctadecanoylglycerol + H+ + PPi in the cytosol. CDP-diacylglycerol synthetase (n-C18:0) (EC 2.7.7.41), encoded by KFX31150.1 and EP10_17135.
- CDP-1,2-dioctadecanoylglycerol + L-Serine => CMP + 2 H+ + phosphatidylserine dioctadecanoyl in the cytosol. Phosphatidylserine syntase (n-C18:0) (EC 2.7.8.8), encoded by EP10_06680.
- 2 H+ + phosphatidylserine dioctadecanoyl <=> CO2 + phosphatidylethanolamine dioctadecanoyl in the cytosol. Phosphatidylserine decarboxylase (n-C18:0) (EC 4.1.1.65), encoded by KFX34403.1 and EP10_06675.
- CDP-1,2-dioctadecanoylglycerol + Glycerol-3-phosphate <=> CMP + Phosphatidylglycerophosphate dioctadecanoyl in the cytosol. Phosphatidylglycerol synthase (n-C18:0) (EC 2.7.8.5), encoded by EP10_17355 and KFX31191.1.
- H2O + Phosphatidylglycerophosphate dioctadecanoyl => H+ + Phosphatidylglycerol dioctadecanoyl + Phosphate in the cytosol. phosphatidylglycerol phosphate phosphatase (periplasm, n-C18:0) (EC 3.1.3.27), no gene assigned.
- 1,2-Diacyl-sn-glycerol dioctadecanoyl + ATP <=> ADP + 1,2-dioctadecanoyl-sn-glycerol 3-phosphate in the cytosol. diacylglycerol kinase (n-C18:0) (EC 2.7.1.107), encoded by KFX34880.1 and EP10_05435.
- Glycerol-3-phosphate + strcoa => 1-octadecanoyl-sn-glycerol 3-phosphate + CoA in the cytosol. acyl-CoA:sn-glycerol-3-phosphate 1-O-acyltransferase (EC 2.3.1.15), encoded by KFX32880.1 or (EP10_16800 and EP10_11305).
- 1-octadecanoyl-sn-glycerol 3-phosphate + 2 H+ + Octadecanoyl-ACP => ACP + 1,2-dioctadecanoyl-sn-glycerol 3-phosphate in the cytosol. 1-octadecanoyl-sn-glycerol 3-phosphate O-acyltransferase (n-C18:0) (EC 2.3.1.51), encoded by EP10_12215.
- Glycerol-3-phosphate + Myristoyl-CoA => 1-tetradecanoyl-sn-glycerol 3-phosphate + CoA in the cytosol. myristoyl-glycerol-3-phosphate O-acyltransferase (EC 2.3.1.15), encoded by KFX32880.1 or (EP10_16800 and EP10_11305).
- 1-tetradecanoyl-sn-glycerol 3-phosphate + H+ + Myristoyl-ACP => ACP + 1,2-ditetradecanoyl-sn-glycerol 3-phosphate in the cytosol. 1-tetradecanoyl-sn-glycerol 3-phosphate O-acyltransferase (n-C14:0) (EC 2.3.1.51), encoded by EP10_12215.
- CTP + 1,2-ditetradecanoyl-sn-glycerol 3-phosphate <=> CDP-1,2-ditetradecanoylglycerol + H+ + PPi in the cytosol. CDP-diacylglycerol synthetase (n-C14:0) (EC 2.7.7.41), encoded by KFX31150.1 and EP10_17135.
- CDP-1,2-ditetradecanoylglycerol + L-Serine => CMP + 2 H+ + phosphatidylserine ditetradecanoyl in the cytosol. Phosphatidylserine syntase (n-C14:0) (EC 2.7.8.8), encoded by EP10_06680.
- 2 H+ + phosphatidylserine ditetradecanoyl <=> CO2 + phosphatidylethanolamine ditetradecanoyl in the cytosol. Phosphatidylserine decarboxylase (n-C14:0) (EC 4.1.1.65), encoded by KFX34403.1 and EP10_06675.
- CDP-1,2-ditetradecanoylglycerol + Glycerol-3-phosphate <=> CMP + Phosphatidylglycerophosphate ditetradecanoyl in the cytosol. Phosphatidylglycerol synthase (n-C14:0) (EC 2.7.8.5), encoded by EP10_17355 and KFX31191.1.
- 1,2-Diacyl-sn-glycerol ditetradecanoyl + ATP <=> ADP + 1,2-ditetradecanoyl-sn-glycerol 3-phosphate in the cytosol. diacylglycerol kinase (n-C14:0) (EC 2.7.1.107), encoded by EP10_05435 and KFX34880.1.
- 1-tetradecanoyl-sn-glycerol 3-phosphate + H+ + Myristoyl-CoA => CoA + 1,2-ditetradecanoyl-sn-glycerol 3-phosphate in the cytosol. myristoyl-1-acylglycerol-3-phosphate O-acyltransferase (EC 2.3.1.51), encoded by EP10_12215.
- Acetyl-ACP + H+ + Malonate <=> Acetate + Malonyl-acyl-carrierprotein- in the cytosol. acetyl-[acyl-carrier-protein]: malonate S-[acyl-carrier-protein]transferase (EC 2.3.1.187), encoded by KFX31789.1.
- O-Acetyl-L-serine + 3,4-Dihydroxypyridine <=> Acetate + 3-(3,4-Dihydroxypyridin-1-yl)-L-alanine + 2 H+ in the cytosol. O3-Acetyl-L-serine acetate-lyase (adding 3,4-dihydroxypyridin-1-yl) (EC 2.5.1.52), encoded by EP10_16690 and KFX31245.1.
- 4-methyl-pentanoyl-ACP + Malonyl-acyl-carrierprotein- => ACP + CO2 + 6-methyl-3-oxo-heptanoyl-ACP in the cytosol. 4-methyl-pentanoyl-ACP:malonyl-[acyl-carrier-protein] C-acyltransferase (decarboxylating) (EC 2.3.1.0), encoded by EP10_03495 and EP10_03500.
- 6-methyl-3-oxo-heptanoyl-ACP + H+ + NADPH <=> 6-methyl-3-hydroxy-heptanoyl-ACP + NADP in the cytosol. 6-methyl-3-oxo-heptanoyl-ACP:NADP+ oxidoreductase (EC 1.1.1.0), encoded by EP10_15705 and EP10_14110 and EP10_18140 and EP10_07365 and EP10_16810.
- 6-methyl-heptanoyl-ACP + Malonyl-acyl-carrierprotein- => ACP + CO2 + 8-methyl-3-oxo-nonanoyl-ACP in the cytosol. 6-methyl-heptanoyl-ACP:malonyl-[acyl-carrier-protein] C-acyltransferase (decarboxylating) (EC 2.3.1.0), encoded by EP10_03495 and EP10_03500.
- 8-methyl-3-oxo-nonanoyl-ACP + H+ + NADPH <=> 8-methyl-3-hydroxy-nonanoyl-ACP + NADP in the cytosol. 8-methyl-3-oxo-nonanoyl-ACP:NADP+ oxidoreductase (EC 1.1.1.0), encoded by EP10_15705 and EP10_14110 and EP10_18140 and EP10_07365 and EP10_16810.
- 12-methyl-tridecanoyl-ACP + Malonyl-acyl-carrierprotein- => ACP + CO2 + 14-methyl-3-oxo-pentadecanoyl-ACP in the cytosol. 12-methyl-tridecanoyl-ACP:malonyl-[acyl-carrier-protein] C-acyltransferase (decarboxylating) (EC 2.3.1.0), encoded by EP10_03495 and EP10_03500.
- 14-methyl-3-oxo-pentadecanoyl-ACP + H+ + NADPH <=> 14-methyl-3-hydroxy-pentadecanoyl-ACP + NADP in the cytosol. 14-methyl-3-oxo-pentadecanoyl-ACP:NADP+ oxidoreductase (EC 1.1.1.0), encoded by EP10_07365 and EP10_14110 and EP10_18140 and EP10_15705 and EP10_16810.
- Malonyl-acyl-carrierprotein- + hexadecanoyl-acp => ACP + CO2 + 3-Oxooctodecanoyl-ACP in the cytosol. 3-Oxooctodecanoyl-ACP:malonyl-[acyl-carrier-protein] C-acyltransferase (decarboxylating) (EC 2.3.1.0), encoded by EP10_03495 and EP10_03500.
- 3-Oxooctodecanoyl-ACP + H+ + NADPH <=> 3-Hydroxyoctodecanoyl-ACP + NADP in the cytosol. 3-Hydroxyoctodecanoyl-ACP:NADP+ oxidoreductase (EC 1.1.1.0), encoded by EP10_07365 and EP10_14110 and EP10_18140 and EP10_15705 and EP10_16810.
- 8-methyl-nonanoyl-ACP + Malonyl-acyl-carrierprotein- => ACP + CO2 + 10-methyl-3-oxo-undecanoyl-ACP in the cytosol. 8-methyl-nonanoyl-ACP:malonyl-[acyl-carrier-protein] C-acyltransferase (decarboxylating) (EC 2.3.1.0), encoded by EP10_03495 and EP10_03500.
- 10-methyl-3-oxo-undecanoyl-ACP + H+ + NADPH <=> 10-methyl-3-hydroxy-undecanoyl-ACP + NADP in the cytosol. 10-methyl-3-oxo-undecanoyl-ACP:NADP+ oxidoreductase (EC 1.1.1.0), encoded by EP10_15705 and EP10_14110 and EP10_18140 and EP10_07365 and EP10_16810.
- 10-methyl-undecanoyl-ACP + Malonyl-acyl-carrierprotein- => ACP + CO2 + 12-methyl-3-oxo-tridecanoyl-ACP in the cytosol. 10-methyl-undecanoyl-ACP:malonyl-[acyl-carrier-protein] C-acyltransferase (decarboxylating) (EC 2.3.1.0), encoded by EP10_03495 and EP10_03500.
- 12-methyl-3-oxo-tridecanoyl-ACP + H+ + NADPH <=> 12-methyl-3-hydroxy-tridecanoyl-ACP + NADP in the cytosol. 12-methyl-3-oxo-tridecanoyl-ACP:NADP+ oxidoreductase (EC 1.1.1.0), encoded by EP10_15705 and EP10_14110 and EP10_18140 and EP10_07365 and EP10_16810.
- Acetoacetyl-ACP + 15 H+ + 7 Malonyl-acyl-carrierprotein- + 16 NADPH => 7 ACP + 7 CO2 + 8 H2O + 16 NADP + Octadecanoyl-ACP in the cytosol. Fatty acid biosynthesis (n-C18:0), no gene assigned.
- Glycerol-3-phosphate + H+ + Octadecanoyl-ACP => 1-octadecanoyl-sn-glycerol 3-phosphate + ACP in the cytosol. glycerol-3-phosphate acyltransferase (C18:0) (EC 2.3.1.15), encoded by KFX32880.1 or (EP10_16800 and EP10_11305).
- Citrate <=> Isocitrate in the cytosol. citrate hydroxymutase (EC 4.2.1.3), encoded by KFX31511.1 and EP10_15190.
- => DNA replication in the cytosol. DNA replication, encoded by EP10_06025 and EP10_08225 and EP10_00910 and EP10_12295 and KFX35762.1 and EP10_07320 and EP10_16825 and EP10_01290 and EP10_01205 and EP10_00885 and EP10_00905 and EP10_00890 and EP10_02630 and EP10_16920 and EP10_05470 and EP10_07010 and EP10_00995 and EP10_18240 and KFX31107.1 and KFX34886.1 and EP10_02915 and KFX36578.1 and KFX30908.1 and KFX33706.1 and EP10_08220 and EP10_03040 and EP10_07205 and EP10_03035 and KFX36579.1 and KFX36600.1 and KFX30909.1 and EP10_05315 and KFX33707.1 and KFX36767.1 and EP10_18235.
- S-Ribosylhomocysteine => 4-5-dihydroxy-2-3-pentanedione + Homocysteine in the cytosol. S-ribosylhomocysteine lyase (EC 4.4.1.21), encoded by EP10_02495.
- Homocysteine + L-Serine <=> Cystathionine + H2O in the cytosol. L-Serine hydro-lyase (adding homocysteine) (EC 4.2.1.22), encoded by EP10_01515 or EP10_01515.
- Cystathionine + H2O => Homocysteine + NH3 + Pyruvate in the cytosol. Cystathionine L-homocysteine-lyase (deaminating) (EC 4.4.1.8), encoded by KFX35386.1 and EP10_04830 and EP10_04525.
- beta-Alanopine + H2O + NAD <=> beta-Alanine + H+ + NADH + Pyruvate in the cytosol. N-(D-1-carboxyethyl)-beta-alanine:NAD+ oxidoreductase (beta-alanine-forming) (EC 1.5.1.26), encoded by KFX35654.1 and EP10_11265 and KFX32872.1.
- L-Aspartate4-semialdehyde + Pyruvate => Dihydrodipicolinate + 2 H2O + H+ in the cytosol. L-Aspartate-4-semialdehyde hydro-lyase (adding pyruvate and cyclizing) (EC 4.2.1.52), encoded by KFX33155.1 and KFX31173.1.
- D-Alanine + FAD + H2O + H+ <=> FADH2 + NH3 + Pyruvate in the cytosol. D-Amino acid dehydrogenase (EC 1.4.99.1), encoded by EP10_12430.
- Glycerone + Phosphoenolpyruvate <=> Glycerone-phosphate + Pyruvate in the cytosol. Phosphoenolpyruvate:glycerone phosphotransferase (EC 2.7.1.121), encoded by EP10_15925 or EP10_15925 or EP10_15930 or EP10_15935.
- Glycerol-3-phosphate + Q <=> Glycerone-phosphate + QH2 in the cytosol. sn-glycerol 3-phosphate:ubiquinone oxidoreductase (EC 1.1.5.3), encoded by KFX32659.1 and KFX32195.1.
- Chinone + Glycerol-3-phosphate <=> Glycerone-phosphate + Quinol in the cytosol. sn-glycerol 3-phosphate:quinone oxidoreductase (EC 1.1.5.3), encoded by KFX32659.1 and KFX32195.1.
- Glycerone-phosphate + H2O => Glycerone + Phosphate in the cytosol. Glycerone phosphate phosphohydrolase (EC 3.1.3.2, 3.1.3.1), encoded by EP10_07080 and KFX34216.1 and KFX30872.1 and KFX30895.1 and KFX35360.1 and KFX33460.1 and KFX34186.1 and EP10_18695.
- 2-(1,2-Dihydroxyethyl)-TPP + Formaldehyde <=> Glycerone + TPP in the cytosol. alpha,beta-Dihydroxyethyl-TPP:formaldehyde glycolaldehydetransferase (EC 2.2.1.3), encoded by KFX34330.1.
- TPP + D-Xylulose5-phosphate <=> 2-(1,2-Dihydroxyethyl)-TPP + Glyceraldehyde3-phosphate in the cytosol. D-xylulose-5-phosphate:thiamin diphosphate glycolaldehydetransferase (EC 2.2.1.1, 2.2.1.3), encoded by KFX34330.1.
- (S)-2-Acetolactate + TPP <=> 2-Hydroxyethyl-ThPP + Pyruvate in the cytosol. 2-Acetolactate pyruvate-lyase (carboxylating) (EC 2.2.1.6), encoded by (EP10_09595 and EP10_09600) or (KFX35671.1 and KFX33302.1).
- 2-Hydroxyethyl-ThPP + 2-Oxobutyrate <=> 2-Aceto-2-hydroxybutanoate + TPP in the cytosol. (S)-2-Aceto-2-hydroxybutanoate pyruvate-lyase (carboxylating) (EC 2.2.1.6), encoded by (EP10_09595 and EP10_09600) or (KFX35671.1 and KFX33302.1).
- HCN + Mercaptopyruvate <=> H+ + Pyruvate + Thiocyanate in the cytosol. 3-mercaptopyruvate:cyanide sulfurtransferase (EC 2.8.1.2), encoded by EP10_08530 and KFX33685.1.
- H+ + 2 Pyruvate => (S)-2-Acetolactate + CO2 in the cytosol. Acetolactate synthase (EC 2.2.1.6), encoded by KFX35671.1 and KFX33302.1.
- (S)-2-Acetolactate <=> 2-Oxo-3-hydroxyisovalerate in the cytosol. 2-Acetolactate methylmutase (EC 5.4.99.3), encoded by KFX33301.1 and EP10_09590.
- (S)-2-Acetolactate + H+ => (R)-2-acetoin + CO2 in the cytosol. Acetolactate decarboxylase (EC 4.1.1.5), encoded by KFX35671.1 and KFX33302.1.
- (R,R)-2,3-Butanediol + NAD <=> (R)-2-acetoin + H+ + NADH in the cytosol. R R butanediol dehydrogenase (EC 1.1.1.4), encoded by EP10_RS00785.
- Arbutin-6P + H2O <=> D-glucose-6-phosphate + Quinol in the cytosol. Arbutin 6-phosphate glucohydrolase (EC 3.2.1.86), encoded by EP10_02740 and EP10_18475 and KFX30953.1.
- D-glucose-6-phosphate <=> D-fructose-6-phosphate in the cytosol. D-glucose-6-phosphate aldose-ketose-isomerase (EC 5.3.1.9), encoded by EP10_04485 and KFX35379.1.
- ADP + D-fructose-6-phosphate <=> AMP + D-fructose-1,6-bisphosphate + 2 H+ in the cytosol. ADP:D-fructose-6-phosphate 1-phosphotransferase (EC 2.7.1.146), encoded by KFX31988.1 and EP10_13535.
- D-mannitol-1-phosphate + NAD <=> D-fructose-6-phosphate + H+ + NADH in the cytosol. D-Mannitol-1-phosphate:NAD+ 5-oxidoreductase (EC 1.1.1.17), encoded by (EP10_06225 and KFX34726.1) or (EP10_06225 and KFX34726.1).
- ATP + D-Fructose <=> ADP + D-fructose-6-phosphate + H+ in the cytosol. ATP:D-fructose 6-phosphotransferase (EC 2.7.1.1, 2.7.1.4), encoded by EP10_02835 and KFX35747.1.
- D-mannose-6-phosphate <=> D-fructose-6-phosphate in the cytosol. D-mannose-6-phosphate aldose-ketose-isomerase (EC 5.3.1.8), encoded by EP10_16390 and EP10_01080 and KFX36616.1.
- D-Fructose 2,6-bisphosphate + H2O <=> D-fructose-6-phosphate + 2 H+ + Phosphate in the cytosol. beta-D-fructose-2,6-bisphosphate 2-phosphohydrolase (EC 3.1.3.46), encoded by KFX35532.1 and EP10_11315 and KFX32882.1.
- D-glucose-6-phosphate + NADP <=> 6-phospho-D-glucono-1-5-lactone + H+ + NADPH in the cytosol. D-glucose-6-phosphate:NADP+ 1-oxidoreductase (EC 1.1.1.49, 1.1.1.363), encoded by EP10_18455 or KFX30949.1.
- Quinol + 2 NO <=> Chinone + H2O + Nitrous oxide in the cytosol. Nitrous-oxide:(acceptor) oxidoreductase (NO-forming) (EC 1.7.99.7), encoded by EP10_06465.
- Succinylbenzoyl-CoA => CoA + 1-4-Dihydroxy-2-naphthoate in the cytosol. O-Succinylbenzoyl-CoA 1,4-dihydroxy-2-naphthoate-lyase (EC 4.1.3.36), encoded by EP10_02560 or (KFX33663.1 and EP10_08355).
- 1-4-Dihydroxy-2-naphthoate + Farnesylfarnesylgeraniol => 2-Demethylmenaquinol 8 + CO2 + PPi in the cytosol. 1,4-dihydroxy-2-naphthoate octaprenyltransferase (EC 2.5.1.74), encoded by KFX35901.1.
- 2-Demethylmenaquinol 8 + Fumarate <=> 2-Demethylmenaquinone 8 + Succinate in the cytosol. fumarate reductase (EC 1.3.99.1), encoded by EP10_09660 or EP10_09670 or (EP10_09660 and EP10_09655).
- 2-Demethylmenaquinone 8 + H+ + NADH => 2-Demethylmenaquinol 8 + NAD in the cytosol. quinone reductase (EC 1.6.5.3, 1.6.5.2), encoded by (KFX33079.1 and KFX33078.1 and EP10_04655 and KFX33080.1 and KFX35408.1 and KFX33076.1 and KFX33074.1 and KFX36278.1 and EP10_10895 and KFX33534.1 and EP10_04625 and KFX35402.1 and KFX32926.1) or EP10_08710.